EC 3.1.22.5: deoxyribonuclease X

Reaction catalysed:
- Endonucleolytic cleavage of supercoiled plasma DNA to linear DNA duplexes
Comments:
- Preference for supercoiled DNA; little activity on linear double-stranded DNA.
- Inhibited by single-stranded DNA, ATP and AMP.
Class: Hydrolases (EC 3.-.-.-) > Acting on ester bonds (EC 3.1.-.-) > Endodeoxyribonucleases producing other than 5'-phosphomonoesters (EC 3.1.22.-)
